Operon: ydhIJK
Species: Escherichia coli K-12 MG1655
Database: RegulonDB 14.5
Location: 1721025-1724133, forward strand
Promoter sequences: the transcription start is the capital letter

Genes in order:
1. ydhI (b1643): DUF1656 domain-containing protein YdhI
2. ydhJ (b1644): putative membrane fusion protein YdhJ
3. ydhK (b1645): putative transporter YdhK

Transcription units:
- ydhI, ydhJ, ydhK, from promoter ydhIp (sigma24), start -27 from ydhI, sequence ttttcagaaattgcgcgtaaatttttcgcacttaaagaatatttattaatctaacgcaatAtattcggtcgtaaaggaatc. Weak evidence.
